hexose oxidase
EC 1.1.3.5
Class: Oxidoreductases > Acting on the CH-OH group of donors > With oxygen as acceptor
Systematic name: D-hexose:oxygen 1-oxidoreductase

Reaction
  D-glucose + O2 = D-glucono-1,5-lactone + H2O2

Reactions in KEGG
  beta-D-Glucose + Oxygen <=> D-Glucono-1,5-lactone + Hydrogen peroxide (R01522)

Substrates
  D-glucose; O2

Products
  D-glucono-1,5-lactone; H2O2

Pathways
  Pentose phosphate pathway (map00030)
  Metabolic pathways (map01100)
  Microbial metabolism in diverse environments (map01120)

Comment
  A copper glycoprotein. Also oxidizes D-galactose, D-mannose, maltose, lactose and cellobiose.

Orthologs
  hexose oxidase (HOX, K21840)

History
  EC 1.1.3.5 created 1961, modified 1976

References
  BEAN RC and HASSID WZ. Carbohydrate oxidase from A red alga, Iridophycus flaccidum. J Biol Chem 218:425-36 (1956) PMID:13278350
  BEAN RC et al. Carbohydrate metabolism of citrus fruits. II. Oxidation of sugars by an aerodehydrogenase from young orange fruits. J Biol Chem 236:1235-40 (1961) PMID:13688220
  Sullivan JD Jr and Ikawa M. Purification and characterization of hexose oxidase from the red alga Chondrus crispus. Biochim Biophys Acta 309:11-22 (1973) PMID:4708670
